Organism: Aquifex aeolicus (strain VF5)

Member: Acyl carrier protein, gene acpP (aq_1716.1), UniProt O67611
  Location: Cytoplasm
  Function: Carrier of the growing fatty acid chain in fatty acid biosynthesis.
  Evidence for the pathway: by sequence model
Member: 3-oxoacyl-[acyl-carrier-protein] reductase FabG, gene fabG (aq_1716), UniProt O67610, EC 1.1.1.100
  a (3R)-hydroxyacyl-[ACP] + NADP(+) = a 3-oxoacyl-[ACP] + NADPH + H(+) [RHEA:17397]
  Function: Catalyzes the NADPH-dependent reduction of beta-ketoacyl-ACP substrates to beta-hydroxyacyl-ACP products, the first reductive step in the elongation cycle of fatty acid biosynthesis.
Member: Beta-ketoacyl-[acyl-carrier-protein] synthase III, gene fabH (aq_1099), UniProt O67185, EC 2.3.1.180
  malonyl-[ACP] + acetyl-CoA + H(+) = 3-oxobutanoyl-[ACP] + CO2 + CoA [RHEA:12080]
  Location: Cytoplasm
  Function: Catalyzes the condensation reaction of fatty acid synthesis by the addition to an acyl acceptor of two carbons from malonyl-ACP. Catalyzes the first condensation reaction which initiates fatty acid synthesis and may therefore play a role in governing the total rate of fatty acid production. Possesses both acetoacetyl-ACP synthase and acetyl transacylase activities. Its substrate specificity determines the biosynthesis of branched-chain and/or straight-chain of fatty acids.
  Evidence for the pathway: by sequence model
Member: Enoyl-[acyl-carrier-protein] reductase [NADH] FabI, gene fabI (aq_1552), UniProt O67505, EC 1.3.1.9
  a 2,3-saturated acyl-[ACP] + NAD(+) = a (2E)-enoyl-[ACP] + NADH + H(+) [RHEA:10240]
  Function: Catalyzes the reduction of a carbon-carbon double bond in an enoyl moiety that is covalently linked to an acyl carrier protein (ACP). Involved in the elongation cycle of fatty acid which are used in the lipid metabolism (By similarity).

Pathway: fatty acid biosynthesis (lipid metabolism) in Aquifex aeolicus (strain VF5).
